Category: Glycation
Organism: Homo sapiens
Source: UniProt keyword, keyword

Members (12):
ALB, APOA1, APOE, B2M, BPGM, CD59, CFB, HBA2, HBB, MAPT, NFE2L2, SOD3